# 3-O-alpha-Mycarosylerythronolide B
KEGG compound C06630
Also called: 3-alpha-L-Mycarosylerythronolide B; 4-(4,5-Dihydroxy-4,6-dimethyl-tetrahydro-pyran-2-yloxy)-14-ethyl-6,7,12-trihydroxy-3,5,7,9,11,13-hexamethyl-oxacyclotetradecane-2,10-dione

Properties:
Formula: C28H50O10
Exact mass: 546.3404
Mol weight: 546.69

Reactions:
Erythronolide B + dTDP-L-mycarose <=> 3-O-alpha-Mycarosylerythronolide B + dTDP (R05530, EC 2.4.1.328)
dTDP-D-desosamine + 3-O-alpha-Mycarosylerythronolide B <=> Erythromycin D + dTDP (R05531, EC 2.4.1.278)

Pathways:
Biosynthesis of 12-, 14- and 16-membered macrolides (map00522)
Metabolic pathways (map01100)
Biosynthesis of secondary metabolites (map01110)

Modules:
Erythromycin biosynthesis, propanoyl-CoA + methylmalonyl-CoA => deoxyerythronolide B => erythromycin A/B (M00774)

Classification:
Lipids > PK  Polyketides > PK04 Macrolides and lactone polyketides

Cross-references:
CAS: 34698-88-9
PubChem: 8856
NIKKAJI: J941.080E
